YGR117C (SGD:S000003349)
Organism: Saccharomyces cerevisiae S288C
Type: Gene Ontology causal activity model

Annotated activities:
- YGR117C has no recorded molecular function [no data found: GO_REF:0000015]
- YGR117C has no recorded biological process [no data found: GO_REF:0000015]
Other statements:
- YGR117C (located in cytoplasm) [high throughput direct assay: PMID 14562095]